Pathway figure: Simplified overview (a modified schema from [,,] of LC3-associated phagocytosis (LAP) and canonical autophagy
Paper: Interactions between Autophagy and Bacterial Toxins: Targets for Therapy?. Jacques Mathieu. Toxins (Basel). 2015 Aug;7(8):2918-2958. PMC4549733, Figure 2

Caption: A simplified overview (a modified schema from [,,] of LC3-associated phagocytosis (LAP) and canonical autophagy. (a) LAP is triggered by Toll-like receptors (TLRs) and other pattern recognition receptors (PRRs) in response to microorganisms, such as bacteria, that are taken up by phagocytosis or that have actively invaded non phagocytic cells. LAP requires a subset of autophagy genes for the labelling of phagosomes with LC3 (Atg8), which promotes their lysosomal delivery and the efficient killing of vesicular pathogens; (b) Damage of the limiting membrane of the pathogen-containing vesicle, either accidental or caused by pathogens attempting to escape from the vesicle, exposes the cytosol to glycans previously hidden inside the vesicle; (c) Cytosol-accessible glycans are detected by galectin-8 (danger receptor), which, by recruiting the cargo receptor NDP52 (nuclear dot protein 52), triggers autophagy; (d) Pathogens having escaped galectin-8-induced autophagy are met by another layer of PRRs in the cytosol such as NLR, and a yet-to-be-identified E3 ubiquitin ligase causes the ubiquitin-coating of invading bacteria. It remains to be established whether this ligase only targets membrane-associated or also free-floating bacteria, whether it is a PRR, and also whether its substrate is of bacterial [] or host origin such as LRSAM1 [] or WWP1 []; (e) A dominant pathway in the autophagic capture of bacteria such as Salmonella relies on tagging bacteria with a poly-ubiquitin coat, which is then bound by three apparently non-redundant ubiquitin binding autophagy adaptors, NDP52, p62 and optineurin [,,,]. As pointed out by Mostowy et al. [], the recruitment of p62 and NDP52 to Shigella is interdependent. These adaptors subsequently recruit specific autophagic machinery components, such as the LC3/Atg8 family proteins, triggering the autophagic cascade and autophagosome formation (initiation, elongation and closure).
